Artificial Superstructured Optoionic Heterojunction Ion Pump (ASOH-IP) Family (TC 3.E.5)
============================================================

Transporter Classification Database family. Class 3: Primary Active Transporters; subclass 3.E: Light absorption-driven transporters.

Artificial Superstructured Optoionic Heterojunction Ion Pump (ASOH-IP) Family Photoreceptor cells of vertebrates feature ultrastructural membranes interspersed with abundant photosensitive ion pumps to boost signal generation and realize high gain in dim light. Superstructured optoionic heterojunctions (SSOHs) with cation-selective nanochannels have been developed for manipulating photo-driven ion pumping (Liu et al. 2024). A template-directed bottom-up strategy was adopted to sequentially assemble graphene oxide (GO) and PEDOT:PSS into heterogeneous membranes with sculptured superstructures, which feature programmable variation in membrane topography and contain a donor-acceptor interface capable of maintaining electron-hole separation upon photoillumination. Such an elaborate design endows SSOHs with a much higher magnitude of photo-driven ion flux against a concentration gradient in contrast to conventional optoionic membranes with planar configuration. This can be ascribed to the buildup of an enhanced transmembrane potential owing to the effective separation of photogenerated carriers at the heterojunction interface and the increase of energy input from photoillumination due to a synergistic effect of reflection reduction, broad-angle absorption, and wide-waveband absorption. This work unlocks the significance of membrane topographies in photo-driven transmembrane transport and proposes a universal prototype that could be extended to other optoionic membranes to develop high-performance artificial ion pumps for energy conversion and sensing (Liu et al. 2024).